Organism: Homo sapiens

Regulation collected from pathway and interaction resources:
SRC (Proto-oncogene tyrosine-protein kinase Src) acts on [this gene product] [PhosphoSite; PMID 29490279]
TGFBR2 (TGF-beta receptor type-2) activates [this gene product] [PhosphoSite, SIGNOR; PMID 29490279]
AR (Androgen receptor) regulates transcription of [this gene product] [HTRIdb; PMID 20610535]
STAT6 (Signal transducer and activator of transcription 6) regulates transcription of [this gene product] [PAZAR; PMID 21828071]
hsa-miR-1915-3p targets the mRNA of [this gene product] [miRTarBase; PMID 34599680]
Phosphorylation at Ser207 by TGFBR2 [PhosphoSite, SIGNOR; PMID 29490279]; SRC [PhosphoSite]
Phosphorylation at Ser225 by TGFBR2 [PhosphoSite, SIGNOR; PMID 29490279]; SRC [PhosphoSite]
Binding partners, no direction known: BEGAIN [HPRD, SPIKE; PMID 16189514]; BEND5 [HPRD, SPIKE; PMID 16189514, 17145710]; CCDC85B [HPRD, SPIKE; PMID 16189514]; HOMER3 [HuRI, IntAct; PMID 25416956, 32296183]; HOOK2 [HPRD, HuRI, SPIKE; PMID 16189514]; KRT15 [HPRD, InnateDB, IntAct, SPIKE; PMID 16189514, 25416956]; KRT40 [HuRI, IntAct; PMID 25416956, 32296183]; LZTS2 [HuRI, IntAct; PMID 25416956, 32296183]; MDM2 [HPRD, Lit-BM-17, SPIKE; PMID 17290220]; NDEL1 [HuRI, IntAct; PMID 25416956, 32296183]; NFKB2 [CancerCellMap, HPRD, NetPath, SPIKE, Wang; PMID 14743216]; TRAF2 [HINT, HPRD, HuRI, IntAct, SPIKE; PMID 22179575, 16189514, 25416956, 32296183, 16713569]; TRIM27 [HuRI, IntAct; PMID 25416956, 32296183]; UBB [HINT, InnateDB; PMID 16905103, 30763569, 24816145]; UBC [BioGRID, HINT, Lit-BM-17; PMID 16905103, 20516210, 25764917, 26588485, 29449607, 33067239, 19373254, 20622874, 20940148, 23211065, 23287719, 24361330, 25527291, 26876099, 27436899, 27501351, 27613037, 28319114, 28536428, 29576527, 33141564]; VPS52 [HuRI, IntAct; PMID 25416956, 32296183]

Intercellular roles and location: intracellular, receptor
NetPath pathways: Tumor necrosis factor (TNF) alpha

Target: USP2
Identifier: O75604
Protein name: Ubiquitin carboxyl-terminal hydrolase 2